Causal activity model. Organism: Mus musculus.

1. fatty acid binding, enabled by Fabp1 [PMID 12670956]
   input: cis-parinarate [PMID 12670956]
   occurs in: cytosol [PMID 12670956]; liver [PMID 12670956]

2. activity of Fabp1 [PMID 12670956]
   is causally upstream of or within step 3 (triglyceride metabolic process) [PMID 12670956]

3. triglyceride metabolic process
   occurs in: liver [PMID 12670956]

4. activity of Fabp1 [PMID 12670956]
   is causally upstream of or within step 5 (cholesterol metabolic process) [PMID 12670956]

5. cholesterol metabolic process
   input: cholesterol [PMID 12670956]; cholesteryl ester [PMID 12670956]
   occurs in: liver [PMID 12670956]

6. activity of Fabp1 [PMID 12670956]
   is causally upstream of or within step 7 (fatty acid metabolic process) [PMID 12670956]

7. fatty acid metabolic process
   input: oleate [PMID 12670956]
   occurs in: liver [PMID 12670956]

8. activity of Fabp1 [PMID 12670956]
   is causally upstream of or within step 9 (fatty acid derivative metabolic process) [PMID 12670956]

9. fatty acid derivative metabolic process
   input: fatty acid ester [PMID 12670956]
   occurs in: liver [PMID 12670956]

10. activity of Fabp1 [PMID 12670956]
   is causally upstream of or within step 11 (gene expression) [PMID 12670956]

11. gene expression
   input: Scp2 [PMID 12670956]
   occurs in: cytosol [PMID 12670956]

Gene products: Fabp1, Scp2

Model: Fabp1 mouse PMID:12670956